Hexd (MGI:MGI:3605542)
Organism: Mus musculus
Type: Gene Ontology causal activity model

Annotated activities:
- Hexd has beta-N-acetylhexosaminidase activity [direct assay: PMID 19040401]
- Hexd has hexosaminidase activity [direct assay, sequence similarity: PMID 19040401]
Other statements:
- Hexd (located in cytoplasm) [direct assay: PMID 19040401]
- Hexd (located in nucleus) [direct assay: PMID 19040401]